Pathway: L-histidine biosynthesis
Organism: Anoxybacillus flavithermus (strain DSM 21510 / WK1)

Class: Amino-acid biosynthesis

Sub-pathway: L-histidine from 5-phospho-alpha-D-ribose 1-diphosphate
Step 1 of 9: ATP phosphoribosyltransferase, gene hisG (Aflv_2536), UniProt B7GL41, EC 2.4.2.17
  1-(5-phospho-beta-D-ribosyl)-ATP + diphosphate = 5-phospho-alpha-D-ribose 1-diphosphate + ATP [RHEA:18473]
  Location: Cytoplasm
  Evidence for the pathway: by sequence model
Step 5 of 9: Imidazole glycerol phosphate synthase subunit HisF, gene hisF (Aflv_2531), UniProt B7GL45, EC 4.3.2.10
  5-[(5-phospho-1-deoxy-D-ribulos-1-ylimino)methylamino]-1-(5-phospho-beta-D-ribosyl)imidazole-4-carboxamide + L-glutamine = D-erythro-1-(imidazol-4-yl)glycerol 3-phosphate + 5-amino-1-(5-phospho-beta-D-ribosyl)imidazole-4-carboxamide + L-glutamate + H(+) [RHEA:24793]
  Location: Cytoplasm
  Evidence for the pathway: by sequence model
Step 7 of 9: Histidinol-phosphate aminotransferase, gene hisC (Aflv_1107), UniProt B7GHJ8, EC 2.6.1.9
  L-histidinol phosphate + 2-oxoglutarate = 3-(imidazol-4-yl)-2-oxopropyl phosphate + L-glutamate [RHEA:23744]
  Cofactors: pyridoxal 5'-phosphate
  Evidence for the pathway: by sequence model
